UreR regulon
Burkholderia mallei ATCC 23344, RegPrecise 3

Regulator family: GntR/Others
Regulator locus tag: BMA2462
Regulog: UreR - Burkholderia
Regulator type: Transcription factor
Size: 3 genes in 2 operons
Method: comparative genomics reconstruction; positions are relative to the first gene's start codon

Regulated operons:
Operon ureR
  Sites: ACTGGTCCGACCAGT at -203 (score 5.7); GCCGGTCAGACCGCG at -30 (score 4.4)
  ureR (BMA2462): Transcriptional regulator, GntR family
Operon dctA-allH
  Sites: CGCGGTCTGACCGGC at -230 (score 4.4); ACTGGTCGGACCAGT at -57 (score 5.7)
  dctA (BMA2461): C4-dicarboxylate transport protein
  allH (BMA2460): Allantoicase (EC 3.5.3.4)
